nitroethane degradation

Source: MetaCyc pathway diagram

Processes:
1. nitroethane + H2O + O2 => acetaldehyde + nitrite + hydrogen peroxide + H+
   catalysed by: nitroalkane oxidase (needs or is activated by 1H-imidazole, FAD) (inhibited by 3-nitropropanoate, Hg2+, potassium cyanide, p-chloromercuribenzoate, N-ethylmaleimide, 5,5'-dithio-bis-2-nitrobenzoate)

Identifier: PWY-5355
